MNXR169524: N-terminal methionine N(alpha)-acetyltransferase NatC

Reaction: N-terminal L-methionyl-L-phenylalanyl-[protein] + acetyl-CoA = N-terminal N(alpha)-acetyl-L-methionyl-L-phenylalanyl-[protein] + CoA
Not balanced or not checked.
Compounds:
- N-terminal L-methionyl-L-phenylalanyl-[protein] (MNXM1090533; rheaG:12715)
- acetyl-CoA (MNXM1104266; chebi:57288), C23H34N7O17P3S, charge -4, SMILES CC(=O)SCCNC(=O)CCNC(=O)[C@H](O)C(C)(C)COP(=O)([O-])OP(=O)([O-])OC[C@H]1O[C@@H](N2C=NC3=C2N=CN=C3N)[C@H](O)[C@@H]1OP(=O)([O-])[O-]
- N-terminal N(alpha)-acetyl-L-methionyl-L-phenylalanyl-[protein] (MNXM1090534; rheaG:12716)
- CoA (MNXM727276; chebi:57287), C21H32N7O16P3S, charge -4, SMILES CC(C)(COP(=O)([O-])OP(=O)([O-])OC[C@H]1O[C@@H](N2C=NC3=C2N=CN=C3N)[C@H](O)[C@@H]1OP(=O)([O-])[O-])[C@@H](O)C(=O)NCCC(=O)NCCS
EC numbers: 2.3.1.256 (N-terminal methionine N(alpha)-acetyltransferase NatC); 2.3.1.258 (N-terminal methionine N(alpha)-acetyltransferase NatE)

The same reaction in each source database:
- Rhea 50528: N-terminal L-methionyl-L-phenylalanyl-[protein] + acetyl-CoA = N-terminal N(alpha)-acetyl-L-methionyl-L-phenylalanyl-[protein] + CoA + H(+)
